M2a polarization
MiRNA-Mediated Macrophage Polarization and Its Potential Role in the Regulation of Inflammatory Response. Kobina Essandoh, et al. Shock. ;46(2):122-131. PMC4949115, F2

(A) M2a polarization. Ligands IL-4 and IL-13 activate STAT6/IRF4 signaling pathway to induce M2a phenotype in macrophages. (B) M2b polarization. IL-1R ligands or immune complexes in combination with LPS activate Syc and PI3K to induce transcription of IL-10 and M2b phenotype. (C) M2c polarization. IL-10 and glucocorticoids activate M2c phenotype through STAT, NF-κB and MKP-1 activation.

Text mining of the figure suggests these Homo sapiens genes: JAK1, JAK3, TYK2, JAK2, IRF4
Text mining of the figure suggests these Mus musculus genes: Il4ra, Jak1, Jak3, Tyk2, Jak2, Stat6, Irf4
